MNXR177652: formate:acceptor oxidoreductase

Reaction: CO2 (MNXM13) + a reduced two electron carrier (MNXM36) = formate (MNXM39) + Acceptor (MNXM8975)
Not balanced or not checked.
Compounds:
- CO2 (MNXM13; chebi:16526), CO2, charge 0, SMILES O=C=O
- a reduced two electron carrier (MNXM36; metacycM:Donor-H2), H4*, charge 0, SMILES [H][*]([H])([H])[H]
- formate (MNXM39; chebi:15740), CHO2, charge -1, SMILES [H]C(=O)[O-]
- Acceptor (MNXM8975; keggC:C00028)
EC numbers: 1.1.99.33 (Transferred entry: 1.17.98.4); 1.17.99.7 (Transferred entry: 1.17.98.4)

The same reaction in each source database:
- ModelSEED rxn26046 (formate:acceptor oxidoreductase; FDH-H; FDH-O; FDHH; RXN0-3281.c; formate dehydrogenase (acceptor); formate dehydrogenase H; formate dehydrogenase O): Formate + H+ + Acceptor = CO2 + Donor-H2
